Molecular mechanism of necroptosis and its induction in ER-positive MCF-7 breast cancer cells by protein-bound polysaccharides (PBPs) from Coriolus versicolor
Exploring the Anticancer Potential of Coriolus versicolor in Breast Cancer: A Review. Marta Ziaja-Sołtys, et al. Curr Issues Mol Biol. 2025 Oct;47(10). PMC12564590, F3

Molecular mechanism of necroptosis and its induction in ER-positive MCF-7 breast cancer cells by protein-bound polysaccharides (PBPs) from Coriolus versicolor. Left panel: Schematic representation of the canonical necroptosis signaling pathway. The process is initiated via tumor necrosis factor receptor 1 (TNFR1), FAS, Toll-like receptors (TLR3/4), or cytosolic pattern recognition receptors (ZBP1). Activation of RIPK1 and RIPK3 through RIP homotypic interaction motif (RHIM)-dependent interactions leads to MLKL phosphorylation. Phosphorylated MLKL oligomerizes and translocates to the plasma membrane, culminating in membrane rupture and cell death. Right panel: PBPs from C. versicolor trigger necroptosis in estrogen receptor-positive (ER+) MCF-7 cells by stimulating the TNF/TNFR-RIPK1/RIPK3/MLKL axis independently of reactive oxygen species (ROS). Pharmacological inhibition of RIPK1, RIPK3, or MLKL abrogates this process, confirming the involvement of this specific signaling cascade

Text mining of the figure suggests these Homo sapiens genes: FAS, TLR3, ZBP1, RIPK1, RIPK3, MLKL
